Class: catalytic receptor

Ligands:
Endogenous: LIGHT [TNFSF14] (non-selective; human)
Endogenous: lymphotoxin β2α1 heterotrimer [LTA|LTB] (human)

Rank order of potency: TRAF3, TRAF4, TRAF5 (Human)

Target: lymphotoxin β receptor
Family: Tumour necrosis factor (TNF) receptor family
Genes: human LTBR; mouse Ltbr; rat Ltbr